Caption: Summary of the effects of low-dose Tmp on B. thailandensis. Several pathways impinge on mal; the most important of these is inhibition of DHFR by Tmp leading to long-range inhibition of Met biosynthesis, as a result of lowered levels of 5-Me-THF, and to increased levels of homoCys and homoSer. The latter induces mal via malR. Low-dose Tmp treatment also triggers the SOS response, leads to enhanced NTPs and amino acids, and downregulates scmR and mftR, resulting in modulation of numerous BGCs in B. thailandensis, though these do not constitute the major pathway by which Tmp induces mal.
Paper: Multi-Omic Analyses Provide Links between Low-Dose Antibiotic Treatment and Induction of Secondary Metabolism in Burkholderia thailandensis. Anran Li, et al. mBio. 2020 Jan-Feb;11(1):e03210-19. PMC7042699, F11
Pathway figure: Summary of the effects of low-dose Tmp on B
